Hyperphosphatasia with mental retardation syndrome
KEGG disease H01488
Also called: Mabry syndrome
Category: Inherited metabolic disorder

Hyperphosphatasia with mental retardation syndrome (HPMRS), also known as Mabry syndrome, is an autosomal recessive disorder comprising intellectual disability and elevated levels of serum alkaline phosphatase, often accompanied by seizures, facial dysmorphism, and various anomalies such as brachytelephalangy. Mutation in different genes result in phenotypic variation.

Genes:
  (HPMRS1) PIGV (phosphatidylinositol glycan anchor biosynthesis class V)
  (HPMRS2) PIGO (phosphatidylinositol glycan anchor biosynthesis class O)
  (HPMRS3) PGAP2 (post-GPI attachment to proteins 2)
  (HPMRS4) PGAP3 (post-GPI attachment to proteins phospholipase 3)
  (HPMRS5) PIGW (phosphatidylinositol glycan anchor biosynthesis class W)
  (HPMRS6) PIGY (phosphatidylinositol glycan anchor biosynthesis class Y)

Pathways:
  Glycosylphosphatidylinositol (GPI)-anchor biosynthesis (hsa00563)

Networks:
  GPI-anchor biosynthesis (nt06018)

Parent group:
  Inherited glycosylphosphatidylinositol deficiencies
  Syndromic autosomal recessive mental retardation

Classification:
  Pathway-based classification of diseases > Glycan/glycoprotein metabolism > nt06018  GPI-anchor biosynthesis

Cross-references:
  OMIM: 239300 614749 614207 615716 616025 616809

References:
  Krawitz PM et al. Identity-by-descent filtering of exome sequence data identifies PIGV mutations in hyperphosphatasia mental retardation syndrome. Nat Genet 42:827-9 (2010) PMID:20802478 [HPMRS1]
  Krawitz PM et al. Mutations in PIGO, a member of the GPI-anchor-synthesis pathway, cause hyperphosphatasia with mental retardation. Am J Hum Genet 91:146-51 (2012) PMID:22683086 [HPMRS2]
  Krawitz PM et al. PGAP2 mutations, affecting the GPI-anchor-synthesis pathway, cause hyperphosphatasia with mental retardation syndrome. Am J Hum Genet 92:584-9 (2013) PMID:23561847 [HPMRS3]
  Howard MF et al. Mutations in PGAP3 impair GPI-anchor maturation, causing a subtype of hyperphosphatasia with mental retardation. Am J Hum Genet 94:278-87 (2014) PMID:24439110 [HPMRS4]
  Chiyonobu T et al. Glycosylphosphatidylinositol (GPI) anchor deficiency caused by mutations in PIGW is associated with West syndrome and hyperphosphatasia with mental retardation syndrome. J Med Genet 51:203-7 (2014) PMID:24367057 [HPMRS5]
  Ilkovski B et al. Mutations in PIGY: expanding the phenotype of inherited glycosylphosphatidylinositol deficiencies. Hum Mol Genet 24:6146-59 (2015) PMID:26293662 [HPMRS6]
